Automatic matches of the figure's words to Homo sapiens gene names (unchecked): PC, ABCG8, ABCG5, CYP7A1, FGFR4, FGF19, NPC1L1

Caption: Farnesoid X receptor (FXR) regulates enterohepatic circulation of bile acids. Major bile acid transporters in human hepatocytes and enterocytes are shown. Enzymes and transporters regulated by FXR are indicated. In hepatocytes, bile acids activate FXR to inhibit CYP7A1 gene transcription by two pathways: (i) FXR induces small heterodimer partner (SHP), which inhibits CYP7A1 by inhibiting nuclear receptors liver related homologue-1 (LRH-1) or hepatocyte nuclear factor (HNF4), which bind to the CYP7A1 promoter. (ii) In enterocytes, FXR induces intestinal hormone fibroblast growth factor 19 (FGF19), which is circulated to hepatocytes to activate FGF receptor 4 (FGFR4) signaling to inhibit CYP7A1 via activation of the extracellular stress-activated receptor kinase 1/2 (ERK1/2) pathway. FXR induces bile salt expert pump (BSEP) to efflux bile acids into bile; multidrug resistance protein 2/3 (MDR2/3) to efflux phosphatidylcholine (PC) to bile; and MDR related protein 2 (MRP2) to efflux organic anions including glucuronidated- and sulfated-bile acids, organic anions, and drugs into bile. Bile acids also facilitate efflux of cholesterol to bile by ATP binding casette G5/G8(ABCG5/G8). In the bile, bile acids, PC, and cholesterol form mixed micelles, which are stored in the gallbladder. In the brush border membrane of the ileum, bile acids are reabsorbed by the apical sodium bile salt transporter (ASBT). In enterocytes, bile acids activate FXR, which induces ileum bile acid binding protein (IBABP) to bind bile salts and may facilitate intracellular transport of bile acids to organic solute transporter α/β (OSTα/β) located in the basolateral membrane for efflux of bile acids into portal circulation. Bile acids in portal blood are reabsorbed into hepatocytes by Na+-dependent taurocholate cotransport peptide (NTCP). FXR inhibits NTCP transcription as a feedback inhibition of bile acid uptake to prevent liver injury. In the sinusoidal membrane of enterocytes and hepatocytes, FXR also induces MRP3/4 to efflux bile acids as an adaptive response to cholestasis. In hepatocytes, FXR also induces OSTα/β to efflux bile acids into sinusoidal blood to prevent bile acid accumulation in hepatocytes. MRP3 may be induced by FXR as an adaptive response to cholestasis. Bile acids returned to hepatic sinusoid are also taken up by Na+-independent organic anion transport proteins (OATP2). Many of these membrane transporters (ASBT, OSTα/β, and MRP2/3) also are present in cholangiocytes for reabsorption of bile acids, and in renal proximal tubule cells for reabsorption of bile acids from blood circulation and excretion of hydrophilic bile acids.
Paper: Bile Acid Metabolism and Signaling. John Y. L. Chiang. Compr Physiol. ;3(3):1191-1212. PMC4422175, F5
Pathway figure: Farnesoid X receptor (FXR) regulates enterohepatic circulation of bile acids
